Hydrogen sulfide biosynthesis in Erwinia tasmaniensis (strain DSM 17950 / CFBP 7177 / CIP 109463 / NCPPB 4357 / Et1/99)

Class: Sulfur metabolism

Sub-pathway: sulfite from sulfate
Step 1 of 3: Sulfate adenylyltransferase subunit 2, gene cysD (ETA_27060), UniProt B2VG02, EC 2.7.7.4
  sulfate + ATP + H(+) = adenosine 5'-phosphosulfate + diphosphate [RHEA:18133]
  Function: With CysN forms the ATP sulfurylase (ATPS) that catalyzes the adenylation of sulfate producing adenosine 5'-phosphosulfate (APS) and diphosphate, the first enzymatic step in sulfur assimilation pathway. APS synthesis involves the formation of a high-energy phosphoric-sulfuric acid anhydride bond driven by GTP hydrolysis by CysN coupled to ATP hydrolysis by CysD.
  Evidence for the pathway: by sequence model
Step 1 of 3: Sulfate adenylyltransferase subunit 1, gene cysN (ETA_27050), UniProt B2VG01, EC 2.7.7.4
  sulfate + ATP + H(+) = adenosine 5'-phosphosulfate + diphosphate [RHEA:18133]
  Evidence for the pathway: by sequence model
Step 2 of 3: Adenylyl-sulfate kinase, gene cysC (ETA_27040), UniProt B2VG00, EC 2.7.1.25
  adenosine 5'-phosphosulfate + ATP = 3'-phosphoadenylyl sulfate + ADP + H(+) [RHEA:24152]
  Function: Catalyzes the synthesis of activated sulfate.
  Evidence for the pathway: by sequence model
Step 3 of 3: Phosphoadenosine 5'-phosphosulfate reductase, gene cysH (ETA_27090), UniProt B2VG05, EC 1.8.4.8
  [thioredoxin]-disulfide + sulfite + adenosine 3',5'-bisphosphate + 2 H(+) = [thioredoxin]-dithiol + 3'-phosphoadenylyl sulfate [RHEA:11724]
  Location: Cytoplasm
  Evidence for the pathway: by sequence model

Sub-pathway: hydrogen sulfide from sulfite (NADPH route)
Step 1 of 1: Sulfite reductase [NADPH] hemoprotein beta-component, gene cysI (ETA_27100), UniProt B2VG06, EC 1.8.1.2
  hydrogen sulfide + 3 NADP(+) + 3 H2O = sulfite + 3 NADPH + 4 H(+) [RHEA:13801]
  Cofactors: siroheme, [4Fe-4S] cluster
  Evidence for the pathway: by sequence model
